Vapa (MGI:MGI:1353561)
Organism: Mus musculus
Type: Gene Ontology causal activity model

Other statements:
- Vapa (located in endoplasmic reticulum) [PMID 10655491]
- Vapa (located in microtubule cytoskeleton) [PMID 10655491]